ASF1 (SGD:S000003651)
Organism: Saccharomyces cerevisiae S288C
Type: Gene Ontology causal activity model

Annotated activities:
- ASF1 has histone binding [mutant phenotype: PMID 15840725]
- ASF1 acts in silent mating-type cassette heterochromatin formation [genetic interaction: PMID 15840725]
- ASF1 acts in subtelomeric heterochromatin formation [genetic interaction: PMID 15840725]
- ASF1 acts in regulation of transcription by RNA polymerase II (part of cellular response to stress) [mutant phenotype: PMID 19620280]
- ASF1 acts in chromatin organization [direct assay: PMID 16303565]
- ASF1 acts in positive regulation of transcription elongation by RNA polymerase II [direct assay: PMID 22308335]
- ASF1 acts in nucleosome disassembly [mutant phenotype: PMID 16678113]
- ASF1 acts in regulation of gene expression (happens during S phase) [mutant phenotype: PMID 26941319]
- ASF1 acts in DNA replication-dependent chromatin assembly [direct assay: PMID 11412995]
Other statements:
- ASF1 (located in cytosol) [direct assay: PMID 22932476]
- ASF1 (located in nucleus) [direct assay: PMID 22932476]